Pathway figure: Ferroptosis pathway scheme upon PAM treatment
Paper: Plasma-activated medium induces ferroptosis by depleting FSP1 in human lung cancer cells. Ara Jo, et al. Cell Death Dis. 2022 Mar;13(3):212. PMC8901787, F6
Candidate Homo sapiens genes, from OCR of the figure and alias matching: PAM, MYCBP2, GABPA, NFE2L2, S100A4, ATL1, AIFM2

Caption: The schematic description shows the biological impact of PAM on human lung cancer cells. PAM-induced intracellular ROS triggers oxidative stress genes regulation, mitochondria dysfunction, and control of FSP1/NRF2 expression. Subsequently, upregulation of lipid ROS levels ultimately induce ferroptosis.
